MNXR183081: reaction in the MetaNetX namespace

Reaction: (Gal)1(GalNAc)1 + Protein serine = Peptide beta-D-galactosyl-(1->3)-N-acetyl-alpha-D-galactosaminyl-L-serine + H2O
Not balanced or not checked.
Compounds:
- (Gal)1(GalNAc)1 (MNXM173987; seedM:cpd21700)
- Protein serine (MNXM728743; seedM:cpd12044), C4H6N2O3*2, charge 0, SMILES [*]NC(=O)[C@H](CO)NC([*])=O
- Peptide beta-D-galactosyl-(1->3)-N-acetyl-alpha-D-galactosaminyl-L-serine (MNXM730671; keggC:C04776), C18H29N3O13*2, charge 0, SMILES [*]NC(=O)[C@H](CO[C@H]1O[C@H](CO)[C@H](O)[C@H](O[C@@H]2O[C@H](CO)[C@H](O)[C@H](O)[C@H]2O)[C@H]1NC(C)=O)NC([*])=O
- H2O (WATER; mnx:WATER), H2O, charge 0, SMILES [H]O[H]

The same reaction in each source database:
- ModelSEED rxn39617: H2O + D-Galactosyl-3-(N-acetyl-beta-D-galactosaminyl)-L-serine = Protein serine + (Gal)1(GalNAc)1
